Reaction: L-alanyl-tRNA:undecaprenyl-diphospho-N-acetylmuramoyl-(N-acetylglucosamine)-L-alanyl-gamma-D-glutamyl-L-lysyl-(L-alanyl)-D-alanyl-D-alanine alanyltransferase
KEGG reaction R08780

## Equation
L-Alanyl-tRNA + Undecaprenyl-diphospho-N-acetylmuramoyl-(N-acetylglucosamine)-L-alanyl-gamma-D-glutamyl-L-lysyl-(L-alanyl)-D-alanyl-D-alanine <=> tRNA(Ala) + Undecaprenyl-diphospho-N-acetylmuramoyl-(N-acetylglucosamine)-L-alanyl-gamma-D-glutamyl-L-lysyl-(L-alanyl-L-alanyl)-D-alanyl-D-alanine

## Compounds
- L-Alanyl-tRNA (C00886, C13H22NO11PR2(C5H8O6PR)n)
- tRNA(Ala) (C01635)
- Undecaprenyl-diphospho-N-acetylmuramoyl-(N-acetylglucosamine)-L-alanyl-gamma-D-glutamyl-L-lysyl-(L-alanyl-L-alanyl)-D-alanyl-D-alanine (C17549, C100H166N10O28P2)
- Undecaprenyl-diphospho-N-acetylmuramoyl-(N-acetylglucosamine)-L-alanyl-gamma-D-glutamyl-L-lysyl-(L-alanyl)-D-alanyl-D-alanine (C17550, C97H161N9O27P2)

## Substrate-product pairs
- L-Alanyl-tRNA / tRNA(Ala) (RC00055)
- Undecaprenyl-diphospho-N-acetylmuramoyl-(N-acetylglucosamine)-L-alanyl-gamma-D-glutamyl-L-lysyl-(L-alanyl-L-alanyl)-D-alanyl-D-alanine / Undecaprenyl-diphospho-N-acetylmuramoyl-(N-acetylglucosamine)-L-alanyl-gamma-D-glutamyl-L-lysyl-(L-alanyl)-D-alanyl-D-alanine (RC00064)

## Pathways
- Peptidoglycan biosynthesis (map00550)
- Metabolic pathways (map01100)

## Enzymes
- (EC 2.3.2.-)

## Orthologs
- alanine adding enzyme (murN, K12554)
